Caption: AEA and 2-AG are synthesized from phospholipids in the postsynaptic cell. The most commonly accepted route for AEA synthesis involves its direct formation from N-arachidonoyl-phosphatidylethanolamine (NAPE) via catalysis by a specific phospholipase D (NAPE-PLD). Alternatively, recent evidence points to AEA formation via the ABHD4/GDE1 pathway and also through the PLC pathway via either PTPN22 or SHIP1 activity. Because the specific enzymes for AEA generation remain unclear no specific pathway is represented in this figure. 2-AG derives primarily from the hydrolytic metabolism of 1,2-diacylglycerol (DAG) via the sn-1-selective DAG lipases DAGLα and DAGLβ. Once released into the synaptic cleft AEA and 2-AG exert signaling effects through CB1 and other receptors including CB2 and GPR55 (). CB1 receptors are expressed on presynaptic terminals, though the synaptic positions of CB2 and GPR55 in the CNS have not been confirmed. AEA also functions as a potent agonist at transient receptor potential vanilloid receptor 1 (TRPV1), though unlike GPCRs these receptors contain an intracellular lipid binding site. Termination of extracellular eCB signaling is initiated by cellular reuptake, and once inside the cell eCBs are shuttled via chaperone mechanisms (including fatty acid binding proteins (FABPs; ()) to specific enzymes for hydrolytic cleavage. Degradation of 2-AG is attributed primarily to presynaptic monoacylglycerol lipase (MAGL) that cleaves 2-AG into arachidonic acid (AA) and glycerol. Degradation of AEA occurs in postsynaptic cells through fatty acid amide hydrolase (FAAH) that cleaves AEA into AA and ethanolamine. Evidence suggests that FAAH can also conjugate AA and various neurotransmitters into n-arachidonoyl moieties such as n-arachidonoyl dopamine (NADA) () that have potent bioactivity at TRPV1 and CB1 receptors ().
Paper: ENDOCANNABINOID INFLUENCE IN DRUG REINFORCEMENT, DEPENDENCE AND ADDICTION-RELATED BEHAVIORS. Antonia Serrano, et al. Pharmacol Ther. ;132(3):215-241. PMC3209522, F1
Pathway figure: ENDOCANNABINOID INFLUENCE IN DRUG REINFORCEMENT, DEPENDENCE AND ADDICTION-RELATED BEHAVIORS
